Isoform-specific dephosphorylation of dynamin1 by calcineurin couples neurotrophin receptor endocytosis to axonal growth
Isoform-specific dephosphorylation of dynamin1 by calcineurin couples neurotrophin receptor endocytosis to axonal growth. Daniel Bodmer, et al. Neuron. ;70(6):1085-1099. PMC3119854, F8

NT-3 and NGF act upon a common TrkA receptor in sympathetic neurons to regulate distinct stages of axonal growth. NT-3 promotes proximal axon extension along the vasculature, whereas NGF is required for innervation of final peripheral targets. NGF-specific engagement of the PLC-γ effector pathway activates the calcium-responsive phosphatase, calcineurin. Calcineurin dephosphorylates PxIxIT motif-containing dynamin1 isoforms to promote TrkA endocytosis. Calcineurin-mediated endocytic trafficking of TrkA receptors signals locally in sympathetic nerve terminals to promote NGF-dependent axonal extension and branching within final target tissues.

Possible Homo sapiens genes, matched automatically to the figure's text: NGF, PPP3CB, PPP3CC, PPP3CA, PPP3R1, DNM1, PPP3R2, SORT1
